MNXR204095: reaction in the MetaNetX namespace

Reaction: acetyl-CoA (MNXM1104266) [side 1] + 5-amino-2-hydroxybenzoate (MNXM19283) [side 2] + H(+) (MNXM1) [side 2] = N-acetyl-5-aminosalicylic acid (MNXM19565) [side 2] + CoA (MNXM727276) [side 1]
Mass and charge balanced. Transport between compartments.
Compounds:
- acetyl-CoA (MNXM1104266; chebi:57288), C23H34N7O17P3S, charge -4, SMILES CC(=O)SCCNC(=O)CCNC(=O)[C@H](O)C(C)(C)COP(=O)([O-])OP(=O)([O-])OC[C@H]1O[C@@H](N2C=NC3=C2N=CN=C3N)[C@H](O)[C@@H]1OP(=O)([O-])[O-]
- 5-amino-2-hydroxybenzoate (MNXM19283; chebi:20551), C7H6NO3, charge -1, SMILES NC1=CC=C(O)C(C(=O)[O-])=C1
- H(+) (MNXM1; mnx:PROTON), H, charge 1, SMILES [H+]
- N-acetyl-5-aminosalicylic acid (MNXM19565; chebi:89810), C9H9NO4, charge 0, SMILES CC(=O)NC1=CC=C(O)C(C(=O)O)=C1
- CoA (MNXM727276; chebi:57287), C21H32N7O16P3S, charge -4, SMILES CC(C)(COP(=O)([O-])OP(=O)([O-])OC[C@H]1O[C@@H](N2C=NC3=C2N=CN=C3N)[C@H](O)[C@@H]1OP(=O)([O-])[O-])[C@@H](O)C(=O)NCCC(=O)NCCS

The same reaction in each source database:
- VMH AC5ASAe: Acetyl-CoA [cytosol] + 5-Aminosalicylic Acid (Mesalamine) [extracellular] => Coenzyme A [cytosol] + N-Acetyl-5-Aminosalicylic Acid [extracellular]
